Organism: Caenorhabditis elegans

Ligands in cell-cell communication lists:
- cwn-1 (Protein Wnt-1): listed by Armingol 2022; Wnt signaling; secreted; Wnt to Frizzled; literature supported
- cwn-2 (Protein Wnt-2): listed by Armingol 2022; Wnt signaling; secreted; Wnt to Frizzled; literature supported
- egl-20: listed by Armingol 2022; Wnt signaling; secreted; Wnt to Frizzled; literature supported
- lin-44 (Abnormal cell lineage protein 44): listed by Armingol 2022; Wnt signaling; secreted; Wnt to Frizzled; literature supported
- mom-2 (Protein mom-2): listed by Armingol 2022; Wnt signaling; secreted; Wnt to Frizzled; literature supported

Receptor: lin-17